# (Gal)4 (GlcNAc)6 (LFuc)1 (Man)3 (Neu5Ac)1 (Asn)1
KEGG glycan G05087

Properties
Mass: 2791.6 (Asn)
Composition: (Gal)4 (GlcNAc)6 (LFuc)1 (Man)3 (Neu5Ac)1 (Asn)1

Cross-references
CCSD
GlyTouCan: G10292TC
JCGGDB: JCGG-STR028965
